MNXR118723: reaction in the MetaNetX namespace

Reaction: aldehydo-D-mannose = D-mannose
Mass and charge balanced.
Compounds:
- aldehydo-D-mannose (MNXM1105806; chebi:37675), C6H12O6, charge 0, SMILES O=C[C@@H](O)[C@@H](O)[C@H](O)[C@H](O)CO
- D-mannose (MNXM1364107; chebi:4208), C6H12O6, charge 0, SMILES OC[C@H]1OC(O)[C@@H](O)[C@@H](O)[C@@H]1O

The same reaction in each source database:
- MetaCyc RXN-14500: aldehydo-D-mannose <=> D-mannopyranose
